zdhhc23b, zinc finger, DHHC-type containing 23b (Danio rerio)

Lipid-related gene in the LIPID MAPS Proteome Database (LMP011851). Gene ID 445301. UniProt Q6AXL7.

Synonyms: zdhhc23; zgc:100848
Catalytic Activity: Palmitoyl-CoA + [protein]-L-cysteine = [protein]-S-palmitoyl-L-cysteine + CoA.
Similarity: Belongs to the DHHC palmitoyltransferase family.
Similarity: Contains 1 DHHC-type zinc finger.
Similarity: Contains DHHC-type zinc finger.
GO function: protein-cysteine S-palmitoyltransferase activity (IEA); zinc ion binding (IEA)
GO component: integral component of membrane (IEA)
Domains: Zinc finger, DHHC-type, palmitoyltransferase